Moore2023 - Gloeocapsopsis dulcis model  (BioModels MODEL2303050001): Citrate cycle (TCA cycle)
Organism: Gloeocapsopsis dulcis
11 reactions.
The model assigns no subsystems; reactions are grouped by the KEGG pathway of their KEGG reaction, so a group may be only a fragment of its pathway.

1. (S)-malate:NAD+ oxidoreductase, EC 1.1.1.299, 1.1.1.37
   NAD + L-Malate <=> NADH + Oxaloacetate + H+  (cytosol)

2. acetyl-CoA:oxaloacetate C-acetyltransferase (thioester-hydrolysing), EC 2.3.3.1, 4.1.3.7, 2.3.3.16, 2.3.3.3
   H2O + Acetyl-CoA + Oxaloacetate => CoA + H+ + Citrate  (cytosol)

3. citrate hydro-lyase (cis-aconitate-forming), EC 4.2.1.4, 4.2.1.3
   Citrate <=> H2O + cis-Aconitate  (cytosol)

4. isocitrate hydro-lyase (cis-aconitate-forming), EC 4.2.1.3
   Isocitrate <=> H2O + cis-Aconitate  (cytosol)

5. Isocitrate:NADP+ oxidoreductase (decarboxylating), EC 1.1.1.42
   NADP + Isocitrate <=> NADPH + H+ + Oxalosuccinate  (cytosol)

6. oxalosuccinate carboxy-lyase (2-oxoglutarate-forming), EC 1.1.1.42, 4.1.1.-
   H+ + Oxalosuccinate => CO2 + 2-Oxoglutarate  (cytosol)

7. (S)-malate hydro-lyase (fumarate-forming), EC 4.2.1.2
   L-Malate <=> H2O + Fumarate  (cytosol)

8. Succinate:CoA ligase (ADP-forming), EC 6.2.1.5
   ATP + CoA + Succinate <=> ADP + Phosphate + Succinyl-CoA  (cytosol)

9. acetyl-CoA:enzyme N6-(dihydrolipoyl)lysine S-acetyltransferase, EC 2.3.1.12
   CoA + S-Acetyldihydrolipoamide => Acetyl-CoA + Dihydrolipoamide  (cytosol)

10. pyruvate:thiamin diphosphate acetaldehydetransferase (decarboxylating), EC 2.2.1.6, 1.2.4.1, 4.1.1.1
   Pyruvate + TPP + H+ => CO2 + 2-Hydroxyethyl-ThPP  (cytosol)

11. 2-(alpha-Hydroxyethyl)thiamine diphosphate:lipoamide, EC 1.2.4.1
   Lipoamide + 2-Hydroxyethyl-ThPP => TPP + S-Acetyldihydrolipoamide  (cytosol)